Type: protein
Organism: Homo sapiens

Targets:
1. [this protein] up-regulates the activity of COL1A1 by cleavage. PMID 11283002
2. [this protein] up-regulates the activity of COL5A1 by cleavage at Asp1549. PMID 11741999
3. [this protein] up-regulates the activity of COL5A2 by cleavage at Glu1253. PMID 11741999
4. [this protein] up-regulates the quantity of COL7A1 by cleavage at Ala2821. PMID 11986329

Regulator: BMP1
Identifier: P13497
Protein name: Bone morphogenetic protein 1